MNXR193813: reaction in the MetaNetX namespace

Reaction: Escherichia coli serotype O:52 O antigen (MNXM1134143) [side 1] + H(+) (MNXM1) [side 2] + ADP (MNXM40333) [side 2] + phosphate (MNXM9) [side 2] = Escherichia coli serotype O:52 O antigen (MNXM1134143) [side 2] + ATP (MNXM3) [side 1] + H2O (WATER) [side 2]
Mass and charge balanced. Transport between compartments.
Compounds:
- Escherichia coli serotype O:52 O antigen (MNXM1134143; metacycM:CPD-24309), C109H181NO44P2*, charge -2, SMILES CO[C@@H]1[C@@H](O)[C@@H](O[*]O[C@@H]2[C@@H](O)[C@H](O[C@@H]3[C@H](O)[C@H](O[C@@H]4[C@@H](O)[C@H](O[C@@H]5[C@H](O)[C@H](O[C@@H]6[C@@H](O)[C@H](O[C@@H]7[C@H](O)[C@H](O[C@H]8[C@H](O)[C@@H](CO)O[C@H](OP(=O)([O-])OP(=O)([O-])OC/C=C(/C)CC/C=C(/C)CC/C=C(/C)CC/C=C(/C)CC/C=C(/C)CC/C=C(/C)CC/C=C(/C)CC/C=C(/C)CC/C=C(\C)CC/C=C(\C)CCC=C(C)C)[C@@H]8NC(C)=O)O[C@H](CCO)[C@H]7O)O[C@H]6C(C)O)O[C@H](CCO)[C@H]5O)O[C@H]4C(C)O)O[C@H](CCO)[C@H]3O)O[C@H]2C(C)O)O[C@H]1C(C)O
- H(+) (MNXM1; mnx:PROTON), H, charge 1, SMILES [H+]
- ADP (MNXM40333; chebi:456216), C10H12N5O10P2, charge -3, SMILES NC1=NC=NC2=C1N=CN2[C@@H]1O[C@H](COP(=O)([O-])OP(=O)([O-])[O-])[C@@H](O)[C@H]1O
- phosphate (MNXM9; chebi:43474), HO4P, charge -2, SMILES [H]OP(=O)([O-])[O-]
- ATP (MNXM3; chebi:30616), C10H12N5O13P3, charge -4, SMILES NC1=NC=NC2=C1N=CN2[C@@H]1O[C@H](COP(=O)([O-])OP(=O)([O-])OP(=O)([O-])[O-])[C@@H](O)[C@H]1O
- H2O (WATER; mnx:WATER), H2O, charge 0, SMILES [H]O[H]
EC numbers: 7.5.2

The same reaction in each source database:
- MetaCyc RXN-22311: Escherichia coli serotype O:52 O antigen [inside] + ATP [outside] + H2O [inside] => Escherichia coli serotype O:52 O antigen [outside] + ADP [inside] + phosphate [inside] + H+ [inside]
